TTR: pathway-derived functional interactions
Reactome functional interaction network. Organism: Homo sapiens.

- TTR is acted on by [expression control] SP1.
- TTR is functionally linked, without direction, to [same complex, shared input] HSPG2, RBP4, STRA6.